Thiamine Metabolism in an unnamed organism
Subsystem of Jerby2010_Liver_Metabolism (BioModels MODEL1009150002), a genome-scale metabolic model of an unnamed organism. It holds 3 reactions and 1 gene.

- H2O + Thiamin monophosphate => Phosphate + Thiamin in the cytoplasm. thiamin phosphatase (EC 3.1.3.2), no gene assigned.
- ATP + Thiamin => AMP + H+ + Thiamine diphosphate in the cytoplasm. thiamine diphosphokinase (EC 2.7.6.2), encoded by 27010.1.
- ATP + Thiamine diphosphate => ADP + Thiamin triphosphate in the cytoplasm. thiamine-diphosphate kinase (EC 2.7.4.15, 2.7.6.2), no gene assigned.